EC 1.18.1.2: ferredoxin-NADP+ reductase (BRENDA) (part 13 of 18)
Reaction: 2 reduced ferredoxin + NADP+ + H+ = 2 oxidized ferredoxin + NADPH

Post-translational modification:
- the enzyme is neither phosphorylated nor glycosylated; Arabidopsis thaliana [Lehtimaeki 2014]
- phosphoprotein (the four pFNR protein isoforms are each present in the chloroplast in phosphorylated and nonphosphorylated states. The pFNR isoforms vary in putative phosphorylation responses to physiological parameters, prediction of phosphorylation sites, e.g. S75, and differences between isoforms in putative phosphorylation patterns, overview); Triticum aestivum [Moolna 2010]
- phosphoprotein (the four pFNR protein isoforms are each present in the chloroplast in phosphorylated and nonphosphorylated states. The pFNR isoforms vary in putative phosphorylation responses to physiological parameters, prediction of phosphorylation sites, e.g. T104 and T293, and differences between isoforms in putative phosphorylation patterns, overview); Triticum aestivum [Moolna 2010]
- proteolytic modification (dissociation of the enzyme-phycocyanin complex induces the specific proteolysis between the CpcD-like domain and the FAD-binding domain to give rise to the 34 kDa enzyme form); Synechococcus elongatus [Nakajima 2002]
- proteolytic modification (presence of a 31 amino acid N-terminal transit peptide that may target the enzyme to mitochondria in mammal cells); Schistosoma mansoni [Girardini 2005]
- side-chain modification (the native enzyme is posttranslationally trimethylated at lysine residues K83, K89, and K135 inducing changes in the tertiary enzyme structure); Chlamydomonas reinhardtii [Decottignies 2003]

Variants:
- a tyrosine mutant accepts NAD(H) as cofactor and is insensitive to inhibition by NADH; Spinacia oleracea [Carrillo 2003]
- addition of an artificial metal binding site of nine amino acids, including four His residues, to the C-terminal Tyr308 residue. The additional structure binds Zn2+ or Co2+ and significantly reduces the catalytic efficiency of the enzyme by decreasing the kcat value. In absence of Zn2+, Km value of NADPH and Kd value for NADP+ are increased 2 to 3 times; Pisum sativum [Catalano-Dupuy 2006]
- construction of 2 different chimeric enzymes with domains of spinach nonphotosynthetic root isozyme and photosynthetic leaf isozyme, the chimera comprising the root NADP-binding domain and the leaf FAD-binding domain is functional, while the chimera with opposite composition is not, the active chimera shows partially impaired intermolecular electron transfer, and highly increased NADPH-diaphorase activity, and increased activity with NADH as cofactor compared to the parent isozymes, improvement of catalytic properties, overview; Spinacia oleracea [Aliverti 2004]
- construction of active site mutants; Anabaena sp. [Peregrina 2010]
- construction of ferredoxin II mutants Q39R/S28E and D64N by site-directed mutagenesis, expression of recombinant wild-type and mutant ferredoxins of Equisetum arvense in Escherichia coli; Equisetum arvense [Teshima 2003]
- construction of in Arabidopsis mutants completely devoid of FNR1 or FNR2; Arabidopsis thaliana [Benz 2010]
- deletions of Tyr326-Glu360 decrease the hydride transfer rate and the amount of reduced enzyme increases at equilibrium relative to wild type. Deletions of Phe337-Glu360 and Ser338-Glu360 result in slight changes in the reaction kinetics and redox equilibrium compared to the wild type enzyme; Chlorobaculum tepidum [Seo 2018]
- generation of rfnr2 knockout plants; Arabidopsis thaliana [Grabsztunowicz 2021]
- introduction of specific disulfide bonds between ferredoxin and Fd-NADP+ reductase by engineering cysteines into the two proteins; Zea mays [Kimata-Ariga 2010]
- isozyme LFNR2 can only partially compensate for the function of LFNR1; Arabidopsis thaliana [Lintala 2007]
- mutual exchange of the 112-123 beta-hairpin from Pisum sativum plastidic ferredoxinNAD(P)H reductase and the carboxy-terminal tryptophan of he Escherichia coli enzyme. The plastidic enzyme lacking the beta-hairpin is unable to fold properly. An extra tryptophan at the carboxy terminus, emulating the bacterial enzyme, results in an enzyme with decreased affinity for FAD and reduced diaphorase and ferredoxin-dependent cytochrome c reductase activities. The insertion of the beta-hairpin into the corresponding position of the bacterial enzyme increases FAD affinity but does not affect its catalytic properties. The same insertion with simultaneous deletion of the carboxyterminal tryptophan produces a bacterial chimera emulating the plastidic architecture with an increased kcat and an increased catalytic efficiency for the diaphorase activity and a decrease in the enzyme's ability to react with its substrates ferredoxin and flavodoxin. Crystallographic structures of the chimeras show no significant changes in their overall structure, although alterations in the FAD conformations are observed; Pisum sativum [Musumeci 2011]
- mutual exchange of the 112-123 beta-hairpin from Pisum sativum plastidic ferredoxinNAD(P)H reductase and the carboxy-terminal tryptophan of he Escherichia coli enzyme. The plastidic enzyme lacking the beta-hairpin is unable to fold properly. An extra tryptophan at the carboxy terminus, emulating the bacterial enzyme, results in an enzyme with decreased affinity for FAD and reduced diaphorase and ferredoxin-dependent cytochrome c reductase activities. The insertion of the beta-hairpin into the corresponding position of the bacterial enzyme increases FAD affinity but does not affect its catalytic properties. The same insertion with simultaneous deletion of the carboxyterminal tryptophan produces a bacterial chimera emulating the plastidic architecture with an increased kcat and an increased catalytic efficiency for the diaphorase activity and a decrease in the enzymes ability to react with its substrates ferredoxin and flavodoxin. Crystallographic structures of the chimeras show no significant changes in their overall structure, although alterations in the FAD conformations are observed; Escherichia coli [Musumeci 2011]
- replacement of Tyr50 stacked on the si-face of the isoalloxazine ring of the flavin adenine dinucleotide prosthetic group modulates Bacillus subtilis ferredoxin-NADP+ oxidoreductase activity toward NADPH. The Y50G and Y50S mutations enhance the FAD fluorescence emission, whereas those of the wild type and Y50W mutant are quenched; Bacillus subtilis [Seo 2015b]
- site-directed mutagenesis of NADPH-specific BsFNR to replace Arg186, Asp187, Arg190, and His324 with the residues occurring in NADH/NADPH-bispecific Chlorobium tepidum FNR; Bacillus subtilis [Komori 2010b]
- study on impact of N-terminal truncation on interaction with ferredoxin using deletions of up to 25 amino acids. Similar kcat values for cytochrome c reduction are measured for all but the most truncated pFNRII[N-5]DEGV which contains a truncated N-terminal domain beginning after the KISKK domain. The longer forms of isoform FNRII bind more strongly to a ferredoxin affinity column than the shorter forms. Mutants bearing lysine-to-glutamine mutations in the KISKK domain are affected in binding to the ferredoxin column; Triticum aestivum [Bowsher 2011]
- the depletions of residues Y313 to K332 (whole C-terminal extension region) and S325 to K332 results in significant increases in the catalytic efficiency with NADPH in diaphorase assay with ferricyanide, whereas Km values for ferricyanide are increased. In the cytochrome c reduction assay in the presence of ferredoxin, the S325-K332 depleted mutant displays a significant decrease in the turnover rate. The Y313-K332 depleted mutant demonstrates an increase in the rate of the direct reduction of horse heart cytochrome c in the absence of ferredoxin; Bacillus subtilis [Seo 2014]
- A266Y (mutant does not allow formation of active charge-transfer complexes, probably due to restraints of C-terminus pliability. Mutant displays higher affinity for NADP+ than wild-type); Rhodobacter capsulatus [Bortolotti 2014]
- A266Y (site-directed mutagenesis, deletion of the six C-terminal amino acids FVGEGI beyond Ala266 is combined with the replacement A266Y to emulate the structure of plastidic reductases. THe mutations produce subtle global conformational changes, but strongly reduce the local rigidity of the FAD-binding pocket, exposing the isoalloxazine ring to the solvent. Thus, the ultrafast charge-transfer quenching of FAD* by the conserved Tyr66 residue is absent in the mutant series, producing enhancement of the excited singlet and triplet-state properties of FAD. All RcFPR variants display higher affinity for NADP+ than the wild-type); Rhodobacter capsulatus [Valle 2015]
- A266y/Del267-272 (deletion/mutation emulates the structure present in plastidic versions of the protein. It does not modify the general geometry of FAD itself, but increases exposure of the flavin to the solvent, prevents a productive geometry of FAD:NADP(H) complex and decreases the protein thermal stability. Mutant displays higher affinity for NADP+ than wild-type); Rhodobacter capsulatus [Bortolotti 2014]
- Del267-272 (deletion emulates the structure present in plastidic versions of the protein, mutant displays higher affinity for NADP+ than wild-type); Rhodobacter capsulatus [Bortolotti 2014]
- DELTA1-15 (removal of the N-terminal 15 residues of enzyme enhances the interaction with ferredoxin); Toxoplasma gondii [Pandini 2006]
- DELTA81-118 (deleted amino acid comprise a species-specific subdomain containing an insertion of 28 residues, deletion results in an catalytically active enzyme form with 10fold decreased affinity for ferredoxin); Toxoplasma gondii [Pandini 2006]
- E139? (different conformation); Anabaena sp. [Mayoral 2000]
- E139D (site-directed mutagenesis, altered conformation compared to the wild-type enzyme, slightly reduced activity compared to the wild-type enzyme); Anabaena sp. [Faro 2002]
- E139K (site-directed mutagenesis, altered interaction and kinetics of enzyme-ferredoxin association compared to the wild-type enzyme); Anabaena sp. [Medina 2004]
- E139K (site-directed mutagenesis, mutant enzyme shows increased interaction with ferredoxin and reduces the appropriate orientation of flavodoxin, altered conformation compared to the wild-type enzyme, increased activity compared to the wild-type enzyme); Anabaena sp. [Faro 2002]
- E139Q (site-directed mutagenesis, mutant enzyme shows increased interaction with ferredoxin and reduces the appropriate orientation of flavodoxin, altered conformation compared to the wild-type enzyme, increased activity compared to the wild-type enzyme); Anabaena sp. [Faro 2002]
- E19C (site-directed mutagenesis of isozyme L-FNR I, NADPH-dependent cyt c reduction activity with different recombinant wild-type and mutant ferredoxins, in comparison to the wild-type enzyme, NMR chemical shift perturbation analysis, overview); Zea mays [Kimata-Ariga 2010]
- E25C (site-directed mutagenesis of isozyme L-FNR I, NADPH-dependent cyt c reduction activity with different recombinant wild-type and mutant ferredoxins, in comparison to the wild-type enzyme, NMR chemical shift perturbation analysis, overview); Zea mays [Kimata-Ariga 2010]
- E301A (8% FAD semiquinone at the equilibrium. Mutation does not change quinone substrate specificity but confers the mixed single- and two-electron mechanism of quinone reduction, whereas wild-type uses a single-electron pathway. Change can be explained by the relative increase in the rate of second electron transfer); Anabaena sp. [Anusevicius 2005]
- E301A (no significant differences to wild type enzyme); Anabaena sp. [Mayoral 2000]
- E301A (site-directed mutagenesis, altered interaction and kinetics of enzyme-ferredoxin association compared to the wild-type enzyme); Anabaena sp. [Medina 2004]
- E301A (site-directed mutagensis, kinetic parameters for hydride and deuteride transfer processes between enzyme and NADP+ in comparison to the wild-type enzyme, overview); Anabaena sp. [Peregrina 2010]
- E36C (site-directed mutagenesis of isozyme L-FNR I, NADPH-dependent cyt c reduction activity with different recombinant wild-type and mutant ferredoxins, in comparison to the wild-type enzyme, NMR chemical shift perturbation analysis, overview); Zea mays [Kimata-Ariga 2010]
- H286A (kcat and kcat/Km are markedly reduced); Plasmodium falciparum [Crobu 2009]
- H286K (considerable decrease in kcat and kcat/Km, almost no reactivity with K3Fe(CN)6); Plasmodium falciparum [Crobu 2009]
- H286L (kcat and kcat/Km are markedly reduced, anomalous reactivity with 2,6-dichlorophenolindophenol); Plasmodium falciparum [Crobu 2009]
- H286Q (up to 50% higher kcat than wild type, higher kcat/Km when 2,6-dichlorophenolindophenol serves as electron acceptor); Plasmodium falciparum [Crobu 2009]
- H324F (site-directed mutagenesis, the mutant shows altered kinetics and reduced activity compared to the wild-type FNR); Bacillus subtilis [Komori 2010b]
- H324S (site-directed mutagenesis, the mutant shows altered kinetics and reduced activity compared to the wild-type FNR); Bacillus subtilis [Komori 2010b]
- I59A (kcat for flavodoxin is slightly decreased, but kcat/Km is markedly increased); Anabaena sp. [Goni 2008]
- I59A/I92A (kcat and kcat/Km for flavodoxin are markedly reduced); Anabaena sp. [Goni 2008]
- I59E (kcat for flavodoxin is increased, kcat/Km is markedly increased); Anabaena sp. [Goni 2008]
- I59E/I92E (kcat and kcat/Km for flavodoxin are markedly reduced); Anabaena sp. [Goni 2008]
- I92A (kcat for flavodoxin is increased, kcat/Km is markedly increased); Anabaena sp. [Goni 2008]
- I92E (kcat for flavodoxin is increased, kcat/Km is markedly increased); Anabaena sp. [Goni 2008]
- K135L (site-directed mutagenesis, altered tertiary structure compared to the wild-type enzyme, no methylation at K83, 10% of native wild-type enzyme activity); Chlamydomonas reinhardtii [Decottignies 2003]
- K138E (site-directed mutagenesis, altered interaction and kinetics of enzyme-ferredoxin association compared to the wild-type enzyme); Anabaena sp. [Medina 2004]
- K259A (50% decrease in catalytic efficiency compared to wild-type); Pseudomonas putida [Yeom 2012]
- K259D (50% decrease in catalytic efficiency compared to wild-type); Pseudomonas putida [Yeom 2012]
- K290E (site-directed mutagenesis, altered interaction and kinetics of enzyme-ferredoxin association compared to the wild-type enzyme); Anabaena sp. [Medina 2004]
- K294E (site-directed mutagenesis, altered interaction and kinetics of enzyme-ferredoxin association compared to the wild-type enzyme); Anabaena sp. [Medina 2004]
- K72E (site-directed mutagenesis, altered interaction and kinetics of enzyme-ferredoxin association compared to the wild-type enzyme); Anabaena sp. [Medina 2004]
- K75E (mutation results in changes of charge distribution on the surface of the protein and in formation of a salt bridge between E75 and K72 that inhibits the essential interaction of these residues with flavodoxin/ferredoxin); Anabaena sp. [Mayoral 2005]
- K75E (site-directed mutagenesis, altered interaction and kinetics of enzyme-ferredoxin association compared to the wild-type enzyme); Anabaena sp. [Medina 2004]
- K83L (site-directed mutagenesis, altered tertiary structure compared to the wild-type enzyme, no methylation at K83, 2-4% of native wild-type enzyme activity); Chlamydomonas reinhardtii [Decottignies 2003]
- K83L/K89L (site-directed mutagenesis, altered tertiary structure compared to the wild-type enzyme, no methylation at K83, 0.3% of native wild-type enzyme activity); Chlamydomonas reinhardtii [Decottignies 2003]
- K89L (site-directed mutagenesis, altered tertiary structure compared to the wild-type enzyme, no methylation at K83, 4% of native wild-type enzyme activity); Chlamydomonas reinhardtii [Decottignies 2003]
- L263A site-directed mutagenesis, altered cofactor specificity compared to the wild-type enzyme; Anabaena sp. [Tejero 2003]
- L263P site-directed mutagenesis, altered cofactor specificity compared to the wild-type enzyme; Anabaena sp. [Tejero 2003]
- L76D (site-directed mutagenesis, altered interaction and kinetics of enzyme-ferredoxin association compared to the wild-type enzyme); Anabaena sp. [Medina 2004]
- L76F (site-directed mutagenesis, altered interaction and kinetics of enzyme-ferredoxin association compared to the wild-type enzyme); Anabaena sp. [Medina 2004]
- L76S (site-directed mutagenesis, altered interaction and kinetics of enzyme-ferredoxin association compared to the wild-type enzyme); Anabaena sp. [Medina 2004]
- L76V (site-directed mutagenesis, altered interaction and kinetics of enzyme-ferredoxin association compared to the wild-type enzyme); Anabaena sp. [Medina 2004]
- L78D (site-directed mutagenesis, altered interaction and kinetics of enzyme-ferredoxin association compared to the wild-type enzyme); Anabaena sp. [Medina 2004]
- L78F (site-directed mutagenesis, altered interaction and kinetics of enzyme-ferredoxin association compared to the wild-type enzyme); Anabaena sp. [Medina 2004]
- L78S (site-directed mutagenesis, altered interaction and kinetics of enzyme-ferredoxin association compared to the wild-type enzyme); Anabaena sp. [Medina 2004]
- L78V (site-directed mutagenesis, altered interaction and kinetics of enzyme-ferredoxin association compared to the wild-type enzyme); Anabaena sp. [Medina 2004]
- Q242R (catalytic activity similar to wild-type. Protein moves faster than wild-type on SDS-PAGE); Toxoplasma gondii [Thomsen-Ziegler 2004]
- Q242R/S267R (10fold increase in binding affinity for ferredoxin, 1-4% of wild-type activity.); Toxoplasma gondii [Thomsen-Ziegler 2004]
- R100A (amino acid replacement removes the positive charge and the ability to form hydrogen bonds, enzyme interacts weakly with Cibacron-Blue Sepharose, increased Km for NADPH); Anabaena sp. [Martinez-Julvez 1998]
- R100A (site-directed mutagenesis, altered interaction and kinetics of enzyme-ferredoxin association compared to the wild-type enzyme); Anabaena sp. [Medina 2004]
- R100A (site-directed mutagensis, kinetic parameters for hydride and deuteride transfer processes between enzyme and NADP+ in comparison to the wild-type enzyme, overview); Anabaena sp. [Peregrina 2010]
- R16E (site-directed mutagenesis, altered interaction and kinetics of enzyme-ferredoxin association compared to the wild-type enzyme); Anabaena sp. [Medina 2004]
- R186G (site-directed mutagenesis, replacement of Arg186 with glycine leads to drastically reduced amounts of recombinant protein); Bacillus subtilis [Komori 2010b]
- R186G/D187H (site-directed mutagenesis, the mutant shows altered kinetics and reduced activity compared to the wild-type FNR); Bacillus subtilis [Komori 2010b]
- R186G/D187H/R190Q (site-directed mutagenesis, the mutant shows altered kinetics and reduced activity compared to the wild-type FNR); Bacillus subtilis [Komori 2010b]
- R190Q (site-directed mutagenesis, the mutant shows altered kinetics and reduced activity compared to the wild-type FNR); Bacillus subtilis [Komori 2010b]
- R224Q/R233L/Y235F site-directed mutagenesis, altered cofactor specificity compared to the wild-type enzyme; Anabaena sp. [Tejero 2003]
- R233L/Y235F site-directed mutagenesis, altered cofactor specificity compared to the wild-type enzyme; Anabaena sp. [Tejero 2003]
- R264E (altered behavior with ferredoxin and flavodoxin); Anabaena sp. [Martinez-Julvez 1998]
- R264E (site-directed mutagenesis, altered interaction and kinetics of enzyme-ferredoxin association compared to the wild-type enzyme); Anabaena sp. [Medina 2004]
- S223D/R224Q/R233L/Y235F site-directed mutagenesis, altered cofactor specificity compared to the wild-type enzyme; Anabaena sp. [Tejero 2003]
- S223D/R233L/Y235F site-directed mutagenesis, altered cofactor specificity compared to the wild-type enzyme; Anabaena sp. [Tejero 2003]
- S267R (10fold increase in binding affinity for ferredoxin, 1-4% of wild-type activity); Toxoplasma gondii [Thomsen-Ziegler 2004]
- S267V (no effect on binding of ferredoxin); Toxoplasma gondii [Thomsen-Ziegler 2004]
- S96G shows 2% of wild type activity; Spinacia oleracea [Aliverti 1995]
- S96V shows only 0.05% of wild type activity; Spinacia oleracea [Aliverti 1995]
- T155G site-directed mutagenesis, altered cofactor specificity compared to the wild-type enzyme; Anabaena sp. [Tejero 2003]
- T155G/A160T site-directed mutagenesis, altered cofactor specificity compared to the wild-type enzyme; Anabaena sp. [Tejero 2003]
- T155G/A160T/L263P (called PP3, only half catalytic efficiency compared with wild type); Anabaena sp. [Peregrina 2009]
- T155G/A160T/L263P site-directed mutagenesis, altered cofactor specificity compared to the wild-type enzyme; Anabaena sp. [Tejero 2003]
- T155G/A160T/L263P/R264P/G265P (called PP5, increased Km but reduced kcat for NADPH); Anabaena sp. [Peregrina 2009]
- T155G/A160T/L263P/R264P/G265P/Y303S (called PP5CT, no protein expressed); Anabaena sp. [Peregrina 2009]
- T155G/A160T/L263P/Y303S (called PP3CT, catalytic efficiency comparable with wild type, high specificity for NADH); Anabaena sp. [Peregrina 2009]
- T155G/A160T/S223D/L263P/R264P/G265P (called AMP1PP5, almost no reactivity); Anabaena sp. [Peregrina 2009]
- T155G/A160T/S223D/R224Q/R233L/Y235F site-directed mutagenesis, altered cofactor specificity compared to the wild-type enzyme; Anabaena sp. [Tejero 2003]
- T155G/A160T/S223D/R224Q/R233L/Y235F/L263P site-directed mutagenesis, altered cofactor specificity compared to the wild-type enzyme; Anabaena sp. [Tejero 2003]
- T155G/A160T/S223D/Y235F/L263P/R264P/G265P (called AMP2PP5, almost no reactivity); Anabaena sp. [Peregrina 2009]
- T155G/R224Q/R233L/Y235F site-directed mutagenesis, altered cofactor specificity compared to the wild-type enzyme; Anabaena sp. [Tejero 2003]
- T155G/S223D/R224Q/R233L/Y235F site-directed mutagenesis, altered cofactor specificity compared to the wild-type enzyme; Anabaena sp. [Tejero 2003]
- W57E (kcat and kcat/Km for flavodoxin are markedly reduced); Anabaena sp. [Goni 2008]
- W57K (kcat and kcat/Km for flavodoxin are markedly increased); Anabaena sp. [Goni 2008]
- W57R (kcat for flavodoxin is increased); Anabaena sp. [Goni 2008]
- Y235A (reduction of mutant by NADPH is much slower than for wild-type); Anabaena sp. [Tejero 2007]
- Y235F (reduction of mutant by NADPH similar to wild-type); Anabaena sp. [Tejero 2007]
- Y303F (site-directed mutagenesis, about 30% of the wild-type enzyme activity with ferredoxin, about 25% of the wild-type enzyme activity with flavodoxin); Anabaena sp. [Nogues 2004]
- Y303F (site-directed mutagensis, kinetic parameters for hydride and deuteride transfer processes between enzyme and NADP+ in comparison to the wild-type enzyme, overview); Anabaena sp. [Peregrina 2010]
- Y303S (site-directed mutagenesis, inactive mutant); Anabaena sp. [Nogues 2004]
- Y303S (site-directed mutagensis, kinetic parameters for hydride and deuteride transfer processes between enzyme and NADP+ in comparison to the wild-type enzyme, overview); Anabaena sp. [Peregrina 2010]
- Y303W (site-directed mutagenesis, nearly inactive mutant); Anabaena sp. [Nogues 2004]
- Y303W (site-directed mutagensis, kinetic parameters for hydride and deuteride transfer processes between enzyme and NADP+ in comparison to the wild-type enzyme, overview); Anabaena sp. [Peregrina 2010]
- Y308F (site-directed mutagenesis, about 20% of the wild-type enzyme activity with ferredoxin, about 11% of the wild-type enzyme activity with flavodoxin); Pisum sativum [Nogues 2004]
- Y308S (altered cofactor specificity compared to the wild-type enzyme, mutant enzymes is able to utilizes NADP(H) as well as NAD(H)); Pisum sativum [Carrillo 2003]
- Y308S (mutant uses NAD(H) instead of NADP(H), expression of the mutant has no effect on soxRS induction and fails to protect FPR deficient cells from methyl viologen toxicity); Escherichia coli [Krapp 2002]
- Y308S (site-directed mutagenesis, about 5% of the wild-type enzyme activity with ferredoxin, no activity with flavodoxin); Pisum sativum [Nogues 2004]
- Y308W (site-directed mutagenesis, nearly inactive mutant with ferredoxin, about 25% of the wild-type enzyme activity with flavodoxin); Pisum sativum [Nogues 2004]
- Y50G (mutation results in a blue shift of the FAD transition bands, with enhancement of fluorescence emission. Mutant displays decreased thermal stability); Bacillus subtilis [Seo 2015a]
- Y50G (site-directed mutagenesis, the mutant shows a blue shift of the FAD transition band and decreased thermal stability compared to wild-type. Using the diaphorase assay, the kcat values for the Y50G mutant in the presence of NADPH and ferricyanide is decreased to less than 5% of the wild-type activity); Bacillus subtilis [Seo 2015b]
- Y50G (the mutation decreases thermal stability compared to the wild type enzyme); Bacillus subtilis [Seo 2015b]
- Y50S (mutation results in a blue shift of the FAD transition bands, with enhancement of fluorescence emission. Mutant displays decreased thermal stability); Bacillus subtilis [Seo 2015a]
- Y50S (site-directed mutagenesis, the mutant shows a blue shift of the FAD transition band and decreased thermal stability compared to wild-type. Using the diaphorase assay, the kcat values for the Y50G mutant in the presence of NADPH and ferricyanide is decreased to less than 5% of the wild-type activity); Bacillus subtilis [Seo 2015b]
- Y50S (the mutation decreases thermal stability compared to the wild type enzyme); Bacillus subtilis [Seo 2015b]
- Y50W (mutation results in a blue shift of the FAD transition bands, with quenching of fluorescence emission. Mutant displays decreased thermal stability); Bacillus subtilis [Seo 2015a]
- Y50W (site-directed mutagenesis, the mutant shows a blue shift of the FAD transition band and decreased thermal stability compared to wild-type. The mutant retains approximately 20 % reactivity in the diaphorase assay and BsFd-dependent cytochrome c reduction assay relative to wild-type); Bacillus subtilis [Seo 2015b]
- Y50W (the mutation decreases thermal stability compared to the wild type enzyme, The mutant retains approximately 20% of wild type reactivity); Bacillus subtilis [Seo 2015b]

References:
[Martinez-Julvez 1998] Martinez-Julvez, M.; Hermoso, J.; Hurley, J.K.; Mayoral, T.; Sanz-Aparicio,J.; Tollin, G.; Gomez-Moreno,C.; Medina M. Role of Arg100 and Arg 264 from Anabaena PCC 7119 ferredoxin-NADP+ reductase for optimal NADP+ binding and electron transfer (1998), Biochemistry, 37, 17680-17691.
[Mayoral 2000] Mayoral, T.; Medina, M.; Sanz-Aparicio, J.; Gomez-Moreno, C.; Hermoso J.A. Structural basis of the catalytic role of Glu301 in Anabaena PCC 7119 ferredoxin-NADP+ reductase revealed by x-ray crystallography (2000), Proteins, 38, 60-69.
[Aliverti 1995] Aliverti, A.; Bruns, C.M.; Pandini, V.E.; Karplus P.A.; Vanoni, M.A.; Curti, B.; Zanitti, G. Involvement of serine 96 in the catalytic mechanism of ferredoxin-NADP+-reductase: structure-function relationship as studies by site-directed mutagenesis and x-ray crystallography (1995), Biochemistry, 34, 8371-8379.
[Nogues 2004] Nogues, I.; Tejero, J.; Hurley, J.K.; Paladini, D.; Frago, S.; Tollin, G.; Mayhew, S.G.; Gomez-Moreno, C.; Ceccarelli, E.A.; Carrillo, N.; Medina, M. Role of the C-terminal tyrosine of ferredoxin-nicotinamide adenine dinucleotide phosphate reductase in the electron transfer processes with its protein partners ferredoxin and flavodoxin (2004), Biochemistry, 43, 6127-6137.
[Aliverti 2004] Aliverti, A.; Pandini, V.; Zanetti, G. Domain exchange between isoforms of ferredoxin-NADP+ reductase produces a functional enzyme (2004), Biochim. Biophys. Acta, 1696, 93-101.
[Faro 2002] Faro, M.; Frago, S.; Mayoral, T.; Hermoso, J.A.; Sanz-Aparicio, J.; Gomez-Moreno, C.; Medina, M. Probing the role of glutamic acid 139 of Anabaena ferredoxin-NADP+ reductase in the interaction with substrates (2002), Eur. J. Biochem., 269, 4938-4947.
[Carrillo 2003] Carrillo, N.; Ceccarelli, E.A. Open questions in ferredoxin-NADP+ reductase catalytic mechanism (2003), Eur. J. Biochem., 270, 1900-1915.
[Teshima 2003] Teshima, K.; Fujita, S.; Hirose, S.; Nishiyama, D.; Kurisu, G.; Kusunoki, M.; Kimata-Ariga, Y.; Hase, T. A ferredoxin Arg-Glu pair important for efficient electron transfer between ferredoxin and ferredoxin-NADP(+) reductase (2003), FEBS Lett., 546, 189-194.
[Tejero 2003] Tejero, J.; Martinez-Julvez, M.; Mayoral, T.; Luquita, A.; Sanz-Aparicio, J.; Hermoso, J.A.; Hurley, J.K.; Tollin, G.; Gomez-Moreno, C.; Medina, M. Involvement of the pyrophosphate and the 2'-phosphate binding regions of ferredoxin-NADP+ reductase in coenzyme specificity (2003), J. Biol. Chem., 278, 49203-49214.
[Medina 2004] Medina, M.; Gomez-Moreno, C. Interaction of ferredoxin-NADP+ reductase with its substrates: optimal interaction for efficient electron transfer (2004), Photosynth. Res., 79, 113-131.
[Nakajima 2002] Nakajima, M.; Sakamoto, T.; Wada, K. The complete purification and characterization of three forms of ferredoxin-NADP+ oxidoreductase from a thermophilic cyanobacterium Synechococcus elongatus (2002), Plant Cell Physiol., 43, 484-493.
[Decottignies 2003] Decottignies, P.; Flesch, V.; Gerard-Hirne, C.; Le Marechal, P. Role of positively charged residues in Chlamydomonas reinhardtii ferredoxin-NADP+-reductase (2003), Plant Physiol. Biochem., 41, 637-642.
[Anusevicius 2005] Anusevicius, Z.; Miseviciene, L.; Medina, M.; Martinez-Julvez, M.; Gomez-Moreno, C.; Cenas, N. FAD semiquinone stability regulates single- and two-electron reduction of quinones by Anabaena PCC7119 ferredoxin:NADP+ reductase and its Glu301Ala mutant (2005), Arch. Biochem. Biophys., 437, 144-150.
[Tejero 2007] Tejero, J.; Peregrina, J.R.; Martinez-Julvez, M.; Gutierrez, A.; Gomez-Moreno, C.; Scrutton, N.S.; Medina, M. Catalytic mechanism of hydride transfer between NADP+/H and ferredoxin-NADP+ reductase from Anabaena PCC 7119 (2007), Arch. Biochem. Biophys., 459, 79-90.
[Catalano-Dupuy 2006] Catalano-Dupuy, D.L.; Orecchia, M.; Rial, D.V.; Ceccarelli, E.A. Reduction of the pea ferredoxin-NADP(H) reductase catalytic efficiency by the structuring of a carboxyl-terminal artificial metal binding site (2006), Biochemistry, 45, 13899-13909.
[Pandini 2006] Pandini, V.; Caprini, G.; Tedeschi, G.; Seeber, F.; Zanetti, G.; Aliverti, A. Roles of the species-specific subdomain and the N-terminal peptide of Toxoplasma gondii ferredoxin-NADP+ reductase in ferredoxin binding (2006), Biochemistry, 45, 3563-3571.
[Girardini 2005] Girardini, J.E.; Khayath, N.; Amirante, A.; Dissous, C.; Serra, E. Schistosoma mansoni: ferredoxin-NADP(H) oxidoreductase and the metabolism of reactive oxygen species (2005), Exp. Parasitol., 110, 157-161.
[Thomsen-Ziegler 2004] Thomsen-Ziegler, N.; Pandini, V.; Caprini, G.; aliverti, A.; Cramer, J.; Selzer, P.M.; Zanetti, G.; Seeber, F. A single in vivo-selected point mutation in the active center of Toxoplasma gondii ferredoxin-NADP+ reductase leads to an inactive enzyme with greatly enhanced affinity for ferredoxin (2004), FEBS Lett., 576, 375-380.
[Mayoral 2005] Mayoral, T.; Martinez-Julvez, M.; Perez-Dorado, I.; Sanz-Aparicio, J.; Gomez-Moreno, C.; Medina, M.; Hermoso, J.A. Structural analysis of interactions for complex formation between ferredoxin-NADP+ reductase and its protein partners (2005), Proteins, 59, 592-602.
[Lintala 2007] Lintala, M.; Allahverdiyeva, Y.; Kidron, H.; Piippo, M.; Battchikova, N.; Suorsa, M.; Rintamaeki, E.; Salminen, T.A.; Aro, E.M.; Mulo, P. Structural and functional characterization of ferredoxin-NADP+-oxidoreductase using knock-out mutants of Arabidopsis (2007), Plant J., 49, 1041-1052.
[Goni 2008] Goni, G.; Serrano, A.; Frago, S.; Hervas, M.; Peregrina, J.R.; De la Rosa, M.A.; Gomez-Moreno, C.; Navarro, J.A.; Medina, M. Flavodoxin-mediated electron transfer from photosystem I to ferredoxin-NADP+ reductase in Anabaena: role of flavodoxin hydrophobic residues in protein-protein interactions (2008), Biochemistry, 47, 1207-1217.
[Peregrina 2009] Peregrina, J.R.; Herguedas, B.; Hermoso, J.A.; Martinez-Julvez, M.; Medina, M. Protein motifs involved in coenzyme interaction and enzymatic efficiency in anabaena ferredoxin-NADP+ reductase (2009), Biochemistry, 48, 3109-3119.
[Crobu 2009] Crobu, D.; Canevari, G.; Milani, M.; Pandini, V.; Vanoni, M.A.; Bolognesi, M.; Zanetti, G.; Aliverti, A. Plasmodium falciparum ferredoxin-NADP+ reductase His286 plays a dual role in NADP(H) binding and catalysis (2009), Biochemistry, 48, 9525-9533.
[Kimata-Ariga 2010] Kimata-Ariga, Y.; Sakakibara, Y.; Ikegami, T.; Hase, T. Electron transfer of site-specifically cross-linked complexes between ferredoxin and ferredoxin-NADP+ reductase (2010), Biochemistry, 49, 10013-10023.
[Peregrina 2010] Peregrina, J.R.; Sanchez-Azqueta, A.; Herguedas, B.; Martinez-Julvez, M.; Medina, M. Role of specific residues in coenzyme binding, charge-transfer complex formation, and catalysis in Anabaena ferredoxin NADP+-reductase (2010), Biochim. Biophys. Acta, 1797, 1638-1646.
[Moolna 2010] Moolna, A.; Bowsher, C.G. The physiological importance of photosynthetic ferredoxin NADP+ oxidoreductase (FNR) isoforms in wheat (2010), J. Exp. Bot., 61, 2669-2681.
[Komori 2010b] Komori, H.; Seo, D.; Sakurai, T.; Higuchi, Y. Crystal structure analysis of Bacillus subtilis ferredoxin-NADP+ oxidoreductase and the structural basis for its substrate selectivity (2010), Protein Sci., 19, 2279-2290.
[Benz 2010] Benz, J.P.; Lintala, M.; Soll, J.; Mulo, P.; Boelter, B. A new concept for ferredoxin-NADP(H) oxidoreductase binding to plant thylakoids (2010), Trends Plant Sci., 15, 608-613.
[Bowsher 2011] Bowsher, C.G.; Eyres, L.M.; Gummadova, J.O.; Hothi, P.; McLean, K.J.; Munro, A.W.; Scrutton, N.S.; Hanke, G.T.; Sakakibara, Y.; Hase, T. Identification of N-terminal regions of wheat leaf ferredoxin NADP+ oxidoreductase important for interactions with ferredoxin (2011), Biochemistry, 50, 1778-1787.
[Musumeci 2011] Musumeci, M.A.; Botti, H.; Buschiazzo, A.; Ceccarelli, E.A. Swapping FAD binding motifs between plastidic and bacterial ferredoxin-NADP(H) reductases (2011), Biochemistry, 50, 2111-2122.
[Yeom 2012] Yeom, J.; Park, W. Biochemical characterization of ferredoxin-NADP(+) reductase interaction with flavodoxin in Pseudomonas putida (2012), BMB Rep., 45, 476-481.
[Bortolotti 2014] Bortolotti, A.; Sanchez-Azqueta, A.; Maya, C.M.; Velazquez-Campoy, A.; Hermoso, J.A.; Medina, M.; Cortez, N. The C-terminal extension of bacterial flavodoxin-reductases: involvement in the hydride transfer mechanism from the coenzyme (2014), Biochim. Biophys. Acta, 1837, 33-43.
[Krapp 2002] Krapp, A.R.; Rodriguez, R.E.; Poli, H.O.; Paladini, D.H.; Palatnik, J.F.; Carrillo, N. The flavoenzyme ferredoxin (flavodoxin)-NADP(H) reductase modulates NADP(H) homeostasis during the soxRS response of Escherichia coli (2002), J. Bacteriol., 184, 1474-1480.
[Seo 2015a] Seo, D.; Naito, H.; Nishimura, E.; Sakurai, T. Replacement of Tyr50 stacked on the si-face of the isoalloxazine ring of the flavin adenine dinucleotide prosthetic group modulates Bacillus subtilis ferredoxin-NADP+ oxidoreductase activity toward NADPH (2015), Photosynth. Res., 125, 321-328.
[Valle 2015] Valle, L.; Abatedaga, I.; Vieyra, F.E.; Bortolotti, A.; Cortez, N.; Borsarelli, C.D. Enhancement of photophysical and photosensitizing properties of flavin adenine dinucleotide by mutagenesis of the C-terminal extension of a bacterial flavodoxin reductase (2015), Chemphyschem, 16, 872-883 .
[Seo 2015b] Seo, D.; Naito, H.; Nishimura, E.; Sakurai, T. Replacement of Tyr50 stacked on the si-face of the isoalloxazine ring of the flavin adenine dinucleotide prosthetic group modulates Bacillus subtilis ferredoxin-NADP+ oxidoreductase activity toward NADPH (2015), Photosynth. Res., 125, 321-328 .
[Seo 2018] Seo, D.; Asano, T. C-terminal residues of ferredoxin-NAD(P)+ reductase from Chlorobaculum tepidum are responsible for reaction dynamics in the hydride transfer and redox equilibria with NADP+/NADPH (2018), Photosynth. Res., 136, 275-290 .
[Lehtimaeki 2014] Lehtimaeki, N.; Koskela, M.M.; Dahlstroem, K.M.; Pakula, E.; Lintala, M.; Scholz, M.; Hippler, M.; Hanke, G.T.; Rokka, A.; Battchikova, n.; salminen, t.a.; mulo, p. posttranslational modifications of ferredoxin-NADP+ oxidoreductase in Arabidopsis chloroplasts (2014), Plant Physiol., 166, 1764-1776 .
[Seo 2014] Seo, D.; Asano, T.; Komori, H.; Sakurai, T. Role of the C-terminal extension stacked on the re-face of the isoalloxazine ring moiety of the flavin adenine dinucleotide prosthetic group in ferredoxin-NADP+ oxidoreductase from Bacillus subtilis (2014), Plant Physiol. Biochem., 81, 143-148 .
[Grabsztunowicz 2021] Grabsztunowicz, M.; Rantala, M.; Ivanauskaite, A.; Blomster, T.; Koskela, M.M.; Vuorinen, K.; Tyystjaervi, E.; Burow, M.; Overmyer, K.; Maehoenen, A.P.; Mulo, P. Root-type ferredoxin-NADP+ oxidoreductase isoforms in Arabidopsis thaliana expression patterns, location and stress responses (2021), Plant Cell Environ., 44, 548-558.